# PLD2
Class: enzyme
Family: Hydrolases & Lipases; Phosphatidylcholine-specific phospholipase D
Genes: human PLD2; mouse Pld2; rat Pld2

Ligands:
- Endogenous: ADP-ribosylation factor 1 [ARF1] (activator, activation, non-selective; human)
- Endogenous: PIP2 (activator, activation, non-selective; human; PMID 9582313)
- Endogenous: oleic acid (activator, activation, non-selective; human; PMID 12374567)
- FIPI (inhibitor, inhibition; pIC50 7.8; human; PMID 19136975)
- VU0364739 (inhibitor, inhibition, selective; pIC50 7.7; human; PMID 20735042)
- compound 69 [PMID: 19136975] (inhibitor, inhibition; pIC50 6.0; human; PMID 19136975)

Rank order of potency: Gβγ (Human)